Organism: Homo sapiens

Regulation collected from pathway and interaction resources:
- MYC (Myc proto-oncogene protein) activates [this gene product] [SPIKE; PMID 17093053]
- E2F4 (Transcription factor E2F4) regulates transcription of [this gene product] [HTRIdb, PAZAR, ReMap, DoRothEA confidence B; PMID 17531812]
- Binding partners, no direction known: NOA1 [HPRD, SPIKE; PMID 16169070, 17145710]; PELP1 [HINT, IntAct; PMID 21326211, 22872859, 33961781, 36351913, 37410842, 30021884]; SENP3 [HINT, IntAct; PMID 21326211, 33961781, 34819669]; TEX10 [HINT, IntAct; PMID 21326211, 33961781, 37410842]

Intercellular roles and location: intracellular

Target: WDR18
Identifier: Q9BV38
Protein name: WD repeat-containing protein 18